# TRBV7-9
Organism: Homo sapiens
Identifier: P04435
Protein name: T cell receptor beta variable 7-9

Regulation collected from pathway and interaction resources:
AR (Androgen receptor) regulates transcription of TRBV7-9 [HTRIdb; PMID 20610535]

Intercellular roles and location: plasma membrane, receptor
SignaLink pathways: T-cell receptor